A KEGG reference pathway (all organisms)

Interactions and regulation:
  MYC induces expression of CCND2.
  ITGAL/ITGB2 binds ICAM1.
  ICAM1 activates HRAS/KRAS/NRAS.
  HRAS/KRAS/NRAS activates MAP2K1/MAP2K2.
  MAP2K1/MAP2K2 activates ERK.
  gp46 binds SLC2A1, gp21 and NRP1.
  rex binds the complex of XPO1 + RAN + RANBP3.
  CD4 binds env.
  ICAM1 binds ITGAL/ITGB2.
  ITGAL/ITGB2 binds MA.
  MA binds TLN.
  CALR indirectly activates Calcium cation.
  Calcium cation activates PPP3C/PPP3R.
  PPP3C/PPP3R activates NFATC1 group (NFATC1, NFATC2, NFATC3, NFATC4) by dephosphorylation.
  NFATC1 group induces expression of IL2.
  CANX indirectly activates Calcium cation.
  IL2RB/IL2RG activates JAK1/JAK3.
  JAK1/JAK3 activates STAT5A/STAT5B by phosphorylation.
  STAT5A/STAT5B induces expression of IL2.
  tax binds VAC14 and RANBP1.
  tax activates the complex of APC1 group (APC1, APC2, APC3, APC4, APC5, APC6, APC7, APC8, APC10, APC11, APC12, APC13, APC15, APC16) + CDC20.
  tax inhibits MAD1.
  MAD1 activates the complex of BUB1B + MAD2 + BUB3.
  B2M binds MHC1.
  FDPS indirectly activates HRAS/KRAS/NRAS.
  MAD2 inhibits CDC20.
  BUB1B inhibits JUN.
  JUN induces expression of MMP7.
  APC1 group inhibits PTTG and CCNB2 by ubiquitination.
  PTTG inhibits ESP1.
  ATM/ATR activates CHEK1/CHEK2 by phosphorylation.
  CHEK1/CHEK2 activates TP53 by phosphorylation.
  TP53 induces expression of CDKN1A.
  CDKN1A inhibits the complex of CCNA/CCNE + CDK2.
  The complex of CCNA/CCNE + CDK2 phosphorylates RB1.
  RB1 dissociates from transcription factor E2F1/transcription factor E2F2/transcription factor E2F3.
  tax inhibits CDKN2B, CDKN2A, TP53, CHEK1/CHEK2 and CDKN1A.
  CDKN2B inhibits the complex of CDK4 + CCND1/CCND2/CCND3.
  The complex of CDK4 + CCND1/CCND2/CCND3 phosphorylates RB1.
  CDKN2A inhibits the complex of CDK4 + CCND1/CCND2/CCND3.
  TNF activates TNFRSF1A.
  TNFRSF1A indirectly activates MAP3K1 and MAP3K3.
  MAP3K3 activates the complex of IKBKB + IKBKG + IKBKA by phosphorylation.
  The complex of IKBKB + IKBKG + IKBKA phosphorylates NFKBIA.
  NFKBIA dissociates from NFKB1/RELA.
  NFKB1/RELA induces expression of IL2, IL2RA, IL15, IL15RA, IL6, CSF2, LTA, BCL2L1 and XIAP.
  MAP3K1 activates MAP2K4 by phosphorylation.
  MAP2K4 activates JNK by phosphorylation.
  JNK activates JUN by phosphorylation.
  IL1R1/IL1R2 indirectly activates MAP3K3.
  TRAV/TRBV indirectly activates MAP3K3.
  CD3D/CD3E/CD3G indirectly activates MAP3K3.
  TNFRSF3 indirectly activates MAP3K14.
  MAP3K14 activates IKBKA by phosphorylation.
  IKBKA activates RELB/NFKB2.
  RELB/NFKB2 induces expression of IL2, IL2RA, IL15, IL15RA, IL6, CSF2, LTA, BCL2L1 and XIAP.
  TNFRSF5 indirectly activates MAP3K14.
  TNFRSF13C indirectly activates MAP3K14.
  tax binds GPS2 and IKBKG.
  tax activates PIK3R1_2_3/PIK3CA_B_D and the complex of IKBKB + IKBKG + IKBKA.
  tax indirectly activates JNK.
  tax inhibits the complex of SMAD2/SMAD3 + SMAD4, TTP and DLG1.
  PIK3R1_2_3/PIK3CA_B_D activates Phosphatidylinositol-3,4,5-trisphosphate.
  Phosphatidylinositol-3,4,5-trisphosphate activates AKT.
  AKT indirectly activates JUN and the complex of IKBKB + IKBKG + IKBKA.
  DLG1 activates PTEN.
  PTEN inhibits Phosphatidylinositol-3,4,5-trisphosphate.
  IKBKG activates IKBKA.
  TGFB1/TGFB2/TGFB3 activates TGFBR1/TGFBR2.
  TGFBR1/TGFBR2 activates SMAD2/SMAD3 by phosphorylation.
  ADCY1 group (ADCY1, ADCY2, ADCY3, ADCY4, ADCY5, ADCY6, ADCY7, ADCY8, ADCY9) activates 3',5'-Cyclic AMP.
  3',5'-Cyclic AMP activates PKA.
  PKA activates CREB1 group (CREB1, CREB3, ATF2, ATF4, CREB5, ATF6B) by phosphorylation.
  CREB1 group induces expression of CCND1.
  MSX inhibits tax.
  tax activates NFYB, the complex of SRF + ELK4 group (ELK4, ELK1, SPI1, ETS1, ETS2) and CREB1 group.
  tax binds EP300 and PCAF.
  tax inhibits TCF3 and MYC.
  The complex of SRF + ELK4 group induces expression of FOS, EGR1, FOSL1 and EGR2.
  NFYB induces expression of MHC2.
  TCF3 induces expression of POLB, LCK, BAX and CDKN2C.
  MYC induces expression of TERT.

Orthologs on the map:
  farnesyl diphosphate synthase (FDPS, K00787) [EC 2.5.1.1, 2.5.1.10]: human FDPS; budding yeast ERG20
  phosphatidylinositol-4,5-bisphosphate 3-kinase catalytic subunit alpha/beta/delta (PIK3CA_B_D, K00922) [EC 2.7.1.153]: human PIK3CA, PIK3CB, PIK3CD, PIK3CG
  phosphatidylinositol-3,4,5-trisphosphate 3-phosphatase and dual-specificity protein phosphatase PTEN (PTEN, K01110) [EC 3.1.3.16, 3.1.3.48, 3.1.3.67]: human PTEN; budding yeast TEP1
  matrix metalloproteinase-7 (matrilysin, uterine) (MMP7, K01397) [EC 3.4.24.23]: human MMP7
  cyclin-dependent kinase 4 (CDK4, K02089) [EC 2.7.11.22]: human CDK4
  apoptosis regulator BAX (BAX, K02159): human BAX
  cell cycle arrest protein BUB3 (BUB3, K02180): human BUB3; budding yeast BUB3
  cyclin-dependent kinase 2 (CDK2, K02206) [EC 2.7.11.22]: human CDK2
  serine/threonine-protein kinase CHEK1 (CHEK1, K02216) [EC 2.7.11.1]: human CHEK1; budding yeast CHK1
  DNA polymerase beta (POLB, K02330) [EC 2.7.7.7, 4.2.99.-]: human POLB
  separase (ESP1, K02365) [EC 3.4.22.49]: human ESPL1; budding yeast ESP1
  mitotic spindle assembly checkpoint protein MAD2 (MAD2, K02537): human MAD2L1; budding yeast MAD2
  nuclear factor NF-kappa-B p105 subunit (NFKB1, K02580): human NFKB1
  phosphoinositide-3-kinase regulatory subunit alpha/beta/delta (PIK3R1_2_3, K02649): human P3R3URF-PIK3R3, PIK3R5, PIK3R1, PIK3R2, PIK3R3
  C-ets-1 (ETS1, pnt, K02678): human ETS1, ETS2
  GTPase HRas (HRAS, K02833): human HRAS
  transcription initiation factor TFIID TATA-box-binding protein (TBP, tbp, K03120): human TBPL2, TBP, TBPL1; budding yeast SPT15
  tumor necrosis factor superfamily, member 2 (TNF, TNFA, K03156): human TNF
  tumor necrosis factor receptor superfamily member 1A (TNFRSF1A, TNFR1, K03158): human TNFRSF1A
  lymphotoxin beta receptor TNFR superfamily member 3 (TNFRSF3, LTBR, K03159): human LTBR
  tumor necrosis factor receptor superfamily member 5 (TNFRSF5, CD40, K03160): human CD40
  anaphase-promoting complex subunit 1 (APC1, ANAPC1, K03348): human ANAPC1; budding yeast APC1
  anaphase-promoting complex subunit 2 (APC2, ANAPC2, K03349): human ANAPC2; budding yeast APC2
  anaphase-promoting complex subunit 3 (APC3, CDC27, K03350): human CDC27; budding yeast CDC27
  anaphase-promoting complex subunit 4 (APC4, ANAPC4, K03351): human ANAPC4; budding yeast APC4
  anaphase-promoting complex subunit 5 (APC5, ANAPC5, K03352): human ANAPC5; budding yeast APC5
  anaphase-promoting complex subunit 6 (APC6, CDC16, K03353): human CDC16; budding yeast CDC16
  anaphase-promoting complex subunit 7 (APC7, ANAPC7, K03354): human ANAPC7
  anaphase-promoting complex subunit 8 (APC8, CDC23, K03355): human CDC23; budding yeast CDC23
  anaphase-promoting complex subunit 10 (APC10, ANAPC10, K03357): human ANAPC10; budding yeast DOC1
  anaphase-promoting complex subunit 11 (APC11, ANAPC11, K03358): human ANAPC11; budding yeast APC11
  anaphase-promoting complex subunit 12 (APC12, CDC26, K03359): human CDC26; budding yeast CDC26
  cell division cycle 20, cofactor of APC complex (CDC20, K03363): human CDC20; budding yeast CDC20
  protein kinase A (PKA, K04345) [EC 2.7.11.11]: human PRKACA, PRKACB, PRKACG, PRKX; budding yeast TPK1, TPK3, TPK2
  serine/threonine-protein phosphatase 2B catalytic subunit (PPP3C, CNA, K04348) [EC 3.1.3.16]: human PPP3CA, PPP3CB, PPP3CC; budding yeast CNA1, CMP2
  mitogen-activated protein kinase kinase 1 (MAP2K1, MEK1, K04368) [EC 2.7.12.2]: human MAP2K1
  mitogen-activated protein kinase kinase 2 (MAP2K2, MEK2, K04369) [EC 2.7.12.2]: human MAP2K2
  mitogen-activated protein kinase 1/3 (ERK, MAPK1_3, K04371) [EC 2.7.11.24]: human MAPK1, MAPK3; budding yeast FUS3, KSS1
  cyclic AMP-dependent transcription factor ATF-4 (ATF4, CREB2, K04374): human ATF4
  ETS domain-containing protein Elk-1 (ELK1, K04375): human ELK1
  ETS domain-containing protein Elk-4 (ELK4, SAP1, K04376): human ELK4
  Myc proto-oncogene protein (MYC, K04377): human MYC
  serum response factor (SRF, K04378): human SRF
  proto-oncogene protein c-fos (FOS, K04379): human FOS
  interleukin 1 receptor type I (IL1R1, CD121a, K04386): human IL1R1
  interleukin 1 receptor type II (IL1R2, CD121b, K04387): human IL1R2
  TGF-beta receptor type-2 (TGFBR2, K04388) [EC 2.7.11.30]: human TGFBR2
  mitogen-activated protein kinase kinase kinase 1 (MAP3K1, MEKK1, K04416) [EC 2.7.11.25]: human MAP3K1
  mitogen-activated protein kinase kinase kinase 3 (MAP3K3, MEKK3, K04421) [EC 2.7.11.25]: human MAP3K3
  mitogen-activated protein kinase kinase 4 (MAP2K4, MKK4, K04430) [EC 2.7.12.2]: human MAP2K4
  mitogen-activated protein kinase 8/9/10 (c-Jun N-terminal kinase) (JNK, K04440) [EC 2.7.11.24]: human MAPK8, MAPK9, MAPK10
  nuclear factor of activated T-cells, cytoplasmic 1 (NFATC1, NFAT2, K04446): human NFAT5, NFATC1, NFATC2, NFATC3, NFATC4
  transcription factor AP-1 (JUN, K04448): human JUN
  cyclic AMP-dependent transcription factor ATF-2 (ATF2, CREBP1, K04450): human ATF2
  tumor protein p53 (TP53, P53, K04451): human TP53
  RAC serine/threonine-protein kinase (AKT, K04456) [EC 2.7.11.1]: human AKT3, AKT1, AKT2
  mitogen-activated protein kinase kinase kinase 14 (MAP3K14, NIK, K04466) [EC 2.7.11.25]: human MAP3K14
  inhibitor of nuclear factor kappa-B kinase subunit alpha (IKBKA, IKKA, K04467) [EC 2.7.11.10]: human CHUK
  nuclear factor of kappa light polypeptide gene enhancer in B-cells 2 (NFKB2, K04469): human NFKB2
  E1A/CREB-binding protein (EP300, CREBBP, K04498) [EC 2.3.1.48]: human CREBBP, EP300
  mothers against decapentaplegic homolog 2 (SMAD2, K04500): human SMAD2, SMAD3
  mothers against decapentaplegic homolog 4 (SMAD4, K04501): human SMAD4
  fos-like antigen 1 (FOSL1, K04502): human FOSL1
  G1/S-specific cyclin-D1 (CCND1, K04503): human CCND1
  Bcl-2-like 1 (apoptosis regulator Bcl-X) (BCL2L1, bcl-xL, K04570): human BCL2L1
  TGF-beta receptor type-1 (TGFBR1, ALK5, K04674) [EC 2.7.11.30]: human TGFBR1
  cyclin-dependent kinase inhibitor 2B (CDKN2B, P15, K04685): human CDKN2B
  E3 ubiquitin-protein ligase XIAP (XIAP, BIRC4, K04725) [EC 2.3.2.27]: human XIAP
  serine-protein kinase ATM (ATM, TEL1, K04728) [EC 2.7.11.1]: human ATM; budding yeast TEL1
  NF-kappa-B inhibitor alpha (NFKBIA, K04734): human NFKBIA
  transcription factor p65 (RELA, K04735): human RELA
  interleukin 2 receptor alpha (IL2RA, CD25, K05068): human IL2RA
  interleukin 2 receptor beta (IL2RB, CD122, K05069): human IL2RB
  interleukin 2 receptor gamma (IL2RG, CD132, K05070): human IL2RG
  interleukin 15 receptor alpha (IL15RA, CD215, K05074): human IL15RA
  tumor necrosis factor receptor superfamily member 13C (TNFRSF13C, BAFFR, K05151): human TNFRSF13C
  interleukin 6 (IL6, K05405): human IL6
  granulocyte-macrophage colony-stimulating factor (CSF2, GMCSF, K05427): human CSF2
  interleukin 2 (IL2, K05429): human IL2
  interleukin 15 (IL15, K05433): human IL15
  lymphotoxin alpha (TNF superfamily, member 1) (LTA, TNFB, K05468): human LTA
  integrin alpha L (ITGAL, CD11a, K05718): human ITGAL
  translocator protein (TSPO, BZRP, K05770): human TSPO
  lymphocyte cell-specific protein tyrosine kinase (LCK, K05856) [EC 2.7.10.2]: human LCK
  voltage-dependent anion channel protein 1 (VDAC1, K05862): human VDAC1
  solute carrier family 25 (mitochondrial adenine nucleotide translocator), member 4/5/6/31 (SLC25A4S, ANT, K05863): human SLC25A4, SLC25A5, SLC25A6, SLC25A31; budding yeast PET9, AAC3, AAC1
  cyclic AMP-responsive element-binding protein 1 (CREB1, K05870): human CREB1
  histone acetyltransferase (PCAF, KAT2, K06062) [EC 2.3.1.48]: human KAT2A, KAT2B; budding yeast GCN5
  serine/threonine-protein phosphatase 2B regulatory subunit (PPP3R, CNB, K06268): human CHP1, PPP3R1, PPP3R2, CHP2; budding yeast CNB1
  talin (TLN, K06271): human TLN1, TLN2
  T-cell surface glycoprotein CD3 delta chain (CD3D, K06450): human CD3D
  T-cell surface glycoprotein CD3 epsilon chain (CD3E, K06451): human CD3E
  T-cell surface glycoprotein CD3 gamma chain (CD3G, K06452): human CD3G
  T-cell surface glycoprotein CD4 (CD4, K06454): human CD4
  integrin beta 2 (ITGB2, CD18, K06464): human ITGB2
  intercellular adhesion molecule 1 (ICAM1, CD54, K06490): human ICAM1
  retinoblastoma-associated protein (RB1, K06618): human RB1
  transcription factor E2F3 (K06620): human E2F1, E2F3
  cyclin-dependent kinase inhibitor 2A (CDKN2A, P16, K06621): human CDKN2A
  cyclin-dependent kinase inhibitor 2C (CDKN2C, P18, K06622): human CDKN2C
  cyclin-dependent kinase inhibitor 1A (CDKN1A, P21, K06625): human CDKN1A
  G1/S-specific cyclin-E1 (CCNE, K06626): human CCNE1, CCNE2
  cyclin-A (CCNA, K06627): human CCNA2, CCNA1
  securin (PTTG, K06635): human PTTG2, PTTG1
  mitotic checkpoint serine/threonine-protein kinase BUB1 beta (BUB1B, BUBR1, K06637) [EC 2.7.11.1]: human BUB1B
  serine/threonine-protein kinase ATR (ATR, K06640) [EC 2.7.11.1]: human ATR
  serine/threonine-protein kinase CHEK2 (CHEK2, K06641) [EC 2.7.11.1]: human CHEK2; budding yeast DUN1
  mitotic spindle assembly checkpoint protein MAD1 (MAD1, K06679): human MAD1L1; budding yeast MAD1
  neuropilin 1 (NRP1, CD304, K06724): human NRP1
  MHC class I antigen (MHC1, K06751): human HLA-A, HLA-B, HLA-C, HLA-E, HLA-F, HLA-G
  MHC class II antigen (MHC2, K06752): human 100507709, 100507714, 100509457, 101060835, HLA-DMA, HLA-DMB, HLA-DOA, HLA-DOB, HLA-DPA1, HLA-DPB1, HLA-DQA1, HLA-DQA2, HLA-DQB1, HLA-DQB2, HLA-DRA, HLA-DRB1, HLA-DRB3, HLA-DRB4, HLA-DRB5
  inhibitor of nuclear factor kappa-B kinase subunit beta (IKBKB, IKKB, K07209) [EC 2.7.11.10]: human IKBKB
  inhibitor of nuclear factor kappa-B kinase subunit gamma (IKBKG, IKKG, K07210): human IKBKG
  MFS transporter, SP family, solute carrier family 2 (facilitated glucose transporter), member 1 (SLC2A1, GLUT1, K07299): human SLC2A1
  GTPase KRas (KRAS, KRAS2, K07827): human KRAS; budding yeast RAS2, RAS1
  GTPase NRas (NRAS, K07828): human NRAS
  GTP-binding nuclear protein Ran (RAN, K07936): human RAN; budding yeast GSP1, GSP2
  adenylate cyclase 1 (ADCY1, K08041) [EC 4.6.1.1]: human ADCY1
  adenylate cyclase 2 (ADCY2, K08042) [EC 4.6.1.1]: human ADCY2
  adenylate cyclase 3 (ADCY3, K08043) [EC 4.6.1.1]: human ADCY3
  adenylate cyclase 4 (ADCY4, K08044) [EC 4.6.1.1]: human ADCY4
  adenylate cyclase 5 (ADCY5, K08045) [EC 4.6.1.1]: human ADCY5
  adenylate cyclase 6 (ADCY6, K08046) [EC 4.6.1.1]: human ADCY6
  adenylate cyclase 7 (ADCY7, K08047) [EC 4.6.1.1]: human ADCY7
  adenylate cyclase 8 (ADCY8, K08048) [EC 4.6.1.1]: human ADCY8
  adenylate cyclase 9 (ADCY9, K08049) [EC 4.6.1.1]: human ADCY9
  calnexin (CANX, K08054): human CANX; budding yeast CNE1
  beta-2-microglobulin (B2M, K08055): human B2M
  calreticulin (CALR, K08057): human CALR
  nuclear transcription Y subunit beta (NFYB, HAP3, K08065): human NFYB; budding yeast HAP3
  transformation/transcription domain-associated protein (TRRAP, K08874): human TRRAP; budding yeast TRA1
  cyclic AMP-responsive element-binding protein 5 (CREB5, CREBPA, K09047): human CREB5
  cyclic AMP-responsive element-binding protein 3 (CREB3, K09048): human CREB3, CREB3L4, CREB3L2, CREB3L3, CREB3L1
  cyclic AMP-dependent transcription factor ATF-6 beta (ATF6B, CREBL1, K09049): human ATF6B
  transcription factor E2-alpha (TCF3, K09063): human TCF3
  early growth response protein 1 (EGR1, K09203): human EGR1
  transcription factor RelB (RELB, K09253): human RELB
  homeobox protein MSX (MSX, K09341): human MSX1, MSX2
  transcription factor E2F2 (K09389): human E2F2
  transcription factor PU.1 (SPI1, K09438): human SPI1
  G1/S-specific cyclin-D2 (CCND2, K10151): human CCND2
  G1/S-specific cyclin-D3 (CCND3, K10152): human CCND3
  T cell receptor alpha chain V region (TRAV, K10784)
  T-cell receptor beta chain V region (TRBV, K10785)
  telomerase reverse transcriptase (TERT, EST2, K11126) [EC 2.7.7.49]: human TERT; budding yeast EST2
  Janus kinase 1 (JAK1, K11217) [EC 2.7.10.2]: human JAK1
  Janus kinase 3 (JAK3, K11218) [EC 2.7.10.2]: human JAK3
  signal transducer and activator of transcription 5A (STAT5A, K11223): human STAT5A
  signal transducer and activator of transcription 5B (STAT5B, K11224): human STAT5B
  histone acetyltransferase HTATIP (TIP60, KAT5, K11304) [EC 2.3.1.48]: human KAT5; budding yeast ESA1
  disks large protein 1 (DLG1, K12076): human DLG1
  anaphase-promoting complex subunit 13 (APC13, ANAPC13, K12456): human ANAPC13
  early growth response protein 2 (EGR2, K12496): human EGR2
  transforming growth factor beta-1 (TGFB1, K13375): human TGFB1
  transforming growth factor beta-2 (TGFB2, K13376): human TGFB2
  transforming growth factor beta-3 (TGFB3, K13377): human TGFB3
  exportin-1 (XPO1, CRM1, K14290): human XPO1; budding yeast CRM1
  voltage-dependent anion channel protein 2 (VDAC2, K15040): human VDAC2; budding yeast POR2, POR1
  voltage-dependent anion channel protein 3 (VDAC3, K15041): human VDAC3
  Ran-binding protein 3 (RANBP3, K15304): human RANBP3; budding yeast YRB2
  vacuole morphology and inheritance protein 14 (VAC14, TAX1BP2, K15305): human VAC14; budding yeast VAC14
  Ran-binding protein 1 (RANBP1, K15306): human RANBP1; budding yeast YRB1
  G protein pathway suppressor 2 (GPS2, K15307): human GPS2
  tristetraprolin (TTP, K15308): human ZFP36
  CREB-regulated transcription coactivator 1 (CRTC1, TORC1, K15309): human CRTC1
  CREB-regulated transcription coactivator 2 (CRTC2, TORC2, K16333): human CRTC2
  CREB-regulated transcription coactivator 3 (CRTC3, TORC3, K16334): human CRTC3
  nuclear factor of activated T-cells, cytoplasmic 2 (NFATC2, NFAT1, K17332): human NFATC2
  nuclear factor of activated T-cells, cytoplasmic 3 (NFATC3, NFAT4, K17333): human NFATC3
  nuclear factor of activated T-cells, cytoplasmic 4 (NFATC4, NFAT3, K17334): human NFATC4
  transcription factor E2F1 (K17454): human E2F1
  Deltaretrovirus envelope glycoprotein gp62 (env, K19259)
  G2/mitotic-specific cyclin-B2 (CCNB2, K21770): human CCNB2
  Deltaretrovirus protein Tax-1 (tax, K21857)
  C-ets-2 (ETS2, K21932): human ETS2
  HTLV-1 rex polyprotein (rex, K23018)
  HTLV-1 accessory protein p30II (p30II, K23068)
  HTLV-1 accessory protein p12I (p12I, K23069)
  HTLV-1 accessory protein p13 (p13, K23070)
  HTLV-1 basic zipper factor (HBZ, K23071)
  mothers against decapentaplegic homolog 3 (SMAD3, K23605): human SMAD3
  HTLV envelope surface glycoprotein gp46 (gp46, K24862)
  HTLV envelope transmembrane protein gp21 (gp21, K24863)
  HTLV-1 matrix protein (MA, K25051)
  HTLV-1 capsid protein (CA, K25052)
  HTLV-1 nucleocapsid protein (NC, K25053)
  HTLV-1 protease (PR, K25054) [EC 3.4.23.-]
  HTLV-1 reverse transcriptase / ribonuclease H (RT, K25055) [EC 2.7.7.49, 2.7.7.7, 3.1.26.4]
  HTLV-1 integrase (IN, K25056)
  anaphase-promoting complex subunit 15 (APC15, ANAPC15, K25228): human ANAPC15
  anaphase-promoting complex subunit 16 (APC16, ANAPC16, K25229): human ANAPC16

Compounds:
  Hydrogen peroxide (C00027)
  Calcium cation (C00076)
  Potassium cation (C00238)
  3',5'-Cyclic AMP (C00575)
  Phosphatidylinositol-3,4,5-trisphosphate (C05981)

This pathway is Human T-cell leukemia virus 1 infection.
KEGG reference pathway map05166
Class: Human Diseases > Infectious disease: viral

Human T-cell leukemia virus type 1 (HTLV-1) is a pathogenic retrovirus that is associated with adult T-cell leukemia/lymphoma (ATL). It is also strongly implicated in non-neoplastic chronic inflammatory diseases such as HTLV-1-associated myelopathy/tropical spastic paraparesis (HAM/TSP). Expression of Tax, a viral regulatory protein is critical to the pathogenesis. Tax is a transcriptional co-factor that interfere several signaling pathways related to anti-apoptosis or cell proliferation. The modulation of the signaling by Tax involve its binding to transcription factors like CREB/ATF, NF-kappa B, and SRF.

Network elements (human):
  HTLV-1 Tax to spindle assembly checkpoint signaling (N00221)
  HTLV-1 Tax to spindle assembly checkpoint signaling (N00222)
  HTLV-1 p30II to c-myc-mediated transcription (N00489)
  HTLV-1 p12 to calcineurin signaling pathway (N00490)
  HTLV-1 p12 to Jak-STAT signaling pathway (N00491)
  HTLV-1 p12 to antigen processing and presentation by MHC class I molecules (N00492)
  HTLV-1 Tax to p16-cell cycle G1/S (N00494)
  HTLV-1 Tax to p15-cell cycle G1/S (N00495)
  HTLV-1 Tax to p21-cell cycle G1/S (N00497)
  HTLV-1 Tax to p21-cell cycle G1/S (N00498)
  HTLV-1 Tax to p21-cell cycle G2/M (N00500)
  HTLV-1 Tax to EGFR-PI3K-NFKB signaling pathway (N00501)
  HTLV-1 Tax to PTEN-PIP3-AKT signaling pathway (N00502)
  HTLV-1 Tax to TNF-JNK signaling pathway (N00503)
  HTLV-1 Tax to NFKB signaling pathway (N00504)
  HTLV-1 Tax to CD40-NFKB signaling pathway (N00506)
  HTLV-1 Tax to TGF-beta signaling pathway (N00507)
  HTLV-1 Tax to NFY-mediated transcription (N00508)
  HTLV-1 Tax to SRF-mediated transcription (N00509)
  HTLV-1 Tax to CREB-mediated transcription (N00510)
  HTLV-1 Tax to E47-mediated transcription (N00511)
  HTLV-1 Tax to c-myc-mediated transcription (N00512)

Diseases:
  Adult T-cell leukemia (H00009)

Related pathways:
  Nucleocytoplasmic transport (map03013)
  MAPK signaling pathway (map04010)
  NF-kappa B signaling pathway (map04064)
  Cell cycle (map04110)
  p53 signaling pathway (map04115)
  PI3K-Akt signaling pathway (map04151)
  Apoptosis (map04210)
  TGF-beta signaling pathway (map04350)
  Antigen processing and presentation (map04612)
  T cell receptor signaling pathway (map04660)
  TNF signaling pathway (map04668)

References:
  Matsuoka M and Jeang KT. Human T-cell leukaemia virus type 1 (HTLV-1) infectivity and cellular transformation. Nat Rev Cancer 7:270-80 (2007) doi:10.1038/nrc2111
  Grassmann R et al. Molecular mechanisms of cellular transformation by HTLV-1 Tax. Oncogene 24:5976-85 (2005) doi:10.1038/sj.onc.1208978
  Boxus M et al. The HTLV-1 Tax interactome. Retrovirology 5:76 (2008) doi:10.1186/1742-4690-5-76
  Jones KS et al. Molecular aspects of HTLV-1 entry: functional domains of the HTLV-1 surface subunit (SU) and their relationships to the entry receptors. Viruses 3:794-810 (2011) doi:10.3390/v3060794
  Ghez D et al. Current concepts regarding the HTLV-1 receptor complex. Retrovirology 7:99 (2010) doi:10.1186/1742-4690-7-99
  Sinet F. Complex splicing in the human T-cell leukemia virus (HTLV) family of retroviruses: a number of proteins play a key role in the establishment and maintenance of viral infection. BioSciences Master Reviews, July 2013
  Sattentau Q. Avoiding the void: cell-to-cell spread of human viruses. Nat Rev Microbiol 6:815-26 (2008) doi:10.1038/nrmicro1972
  Vicente-Manzanares M and Sanchez-Madrid F. Role of the cytoskeleton during leukocyte responses. Nat Rev Immunol 4:110-22 (2004) doi:10.1038/nri1268
  Dutartre H et al. Cell-Free versus Cell-to-Cell Infection by Human Immunodeficiency Virus Type 1 and Human T-Lymphotropic Virus Type 1: Exploring the Link among Viral Source, Viral Trafficking, and Viral Replication. J Virol 90:7607-17 (2016) doi:10.1128/JVI.00407-16
  Awasthi S et al. A human T-cell lymphotropic virus type 1 enhancer of Myc transforming potential stabilizes Myc-TIP60 transcriptional interactions. Mol Cell Biol 25:6178-98 (2005) doi:10.1128/MCB.25.14.6178-6198.2005
  Edwards D et al. Orf-I and orf-II-encoded proteins in HTLV-1 infection and persistence. Viruses 3:861-85 (2011) doi:10.3390/v3060861
  Nakano K and Watanabe T. HTLV-1 Rex Tunes the Cellular Environment Favorable for Viral Replication. Viruses 8:58 (2016) doi:10.3390/v8030058
  Shida H. Role of Nucleocytoplasmic RNA Transport during the Life Cycle of Retroviruses. Front Microbiol 3:179 (2012) doi:10.3389/fmicb.2012.00179
  Bai XT and Nicot C. Overview on HTLV-1 p12, p8, p30, p13: accomplices in persistent infection and viral pathogenesis. Front Microbiol 3:400 (2012) doi:10.3389/fmicb.2012.00400
  Taylor JM and Nicot C. HTLV-1 and apoptosis: role in cellular transformation and recent advances in therapeutic approaches. Apoptosis 13:733-47 (2008) doi:10.1007/s10495-008-0208-7
  D'Agostino DM et al. The human T-cell leukemia virus type 1 p13II protein: effects on mitochondrial function and cell growth. Cell Death Differ 12 Suppl 1:905-15 (2005) doi:10.1038/sj.cdd.4401576
  Silic-Benussi M et al. HTLV-1 p13, a small protein with a busy agenda. Mol Aspects Med 31:350-8 (2010) doi:10.1016/j.mam.2010.03.001
  Fuentes-Gonzalez AM et al. The modulation of apoptosis by oncogenic viruses. Virol J 10:182 (2013) doi:10.1186/1743-422X-10-182
  Qu Z and Xiao G. Human T-cell lymphotropic virus: a model of NF-kappaB-associated tumorigenesis. Viruses 3:714-49 (2011) doi:10.3390/v3060714
  Saggioro D. Anti-apoptotic effect of Tax: an NF-kappaB path or a CREB way? Viruses 3:1001-14 (2011) doi:10.3390/v3071001
  Harhaj EW and Harhaj NS. Mechanisms of persistent NF-kappaB activation by HTLV-I tax. IUBMB Life 57:83-91 (2005) doi:10.1080/15216540500078715
  Sun SC and Yamaoka S. Activation of NF-kappaB by HTLV-I and implications for cell transformation. Oncogene 24:5952-64 (2005) doi:10.1038/sj.onc.1208969
  Geleziunas R et al. Human T-cell leukemia virus type 1 Tax induction of NF-kappaB involves activation of the IkappaB kinase alpha (IKKalpha) and IKKbeta cellular kinases. Mol Cell Biol 18:5157-65 (1998) PMID:9710600
  Nakachi S et al. Human T-cell leukemia virus type 1 tax transactivates the matrix metalloproteinase 7 gene via JunD/AP-1 signaling. Biochim Biophys Acta 1813:731-41 (2011) doi:10.1016/j.bbamcr.2011.02.002
  James CD and Roberts S. Viral Interactions with PDZ Domain-Containing Proteins-An Oncogenic Trait? Pathogens 5:8 (2016) doi:10.3390/pathogens5010008
  Cherian MA et al. Akt Pathway Activation by Human T-cell Leukemia Virus Type 1 Tax Oncoprotein. J Biol Chem 290:26270-81 (2015) doi:10.1074/jbc.M115.684746
  Mori N et al. Human T-cell leukemia virus type I oncoprotein Tax represses Smad-dependent transforming growth factor beta signaling through interaction with CREB-binding protein/p300. Blood 97:2137-44 (2001) doi:10.1182/blood.v97.7.2137
  Azran I et al. Role of Tax protein in human T-cell leukemia virus type-I leukemogenicity. Retrovirology 1:20 (2004) doi:10.1186/1742-4690-1-20
  Yoshida M. Multiple viral strategies of HTLV-1 for dysregulation of cell growth control. Annu Rev Immunol 19:475-96 (2001) doi:10.1146/annurev.immunol.19.1.475
  Gabet AS et al. Inactivation of hTERT transcription by Tax. Oncogene 22:3734-41 (2003) doi:10.1038/sj.onc.1206468
  PubMed ids linked to this entry: 11244044, 11264182, 12802280, 15040584, 15310405, 15761473, 15988028, 16036567, 16155602, 16155604, 17384582, 18421579, 18702816, 18923409, 20332002, 21114861, 21315773, 21743832, 21994754, 21994758, 21994767, 22783232, 23248621, 23741982, 26324707, 26797638, 26927155, 27334587, 9710600
